PDPK1: innate immunity interactions
Curated in InnateDB. Organism: Homo sapiens.

- PDPK1 interacts with PIK3R1 (physical association). anti bait coimmunoprecipitation, PMID 17408603
- PDPK1 interacts with PKN1 (physical association). two hybrid, PMID 10764742; pull down, embryonic kidney cell line, PMID 10764742
- PDPK1 interacts with PKN2 (physical association). two hybrid, PMID 10764742; pull down, embryonic kidney cell line, PMID 10764742; affinity chromatography technology, PMID 11781095
- PDPK1 interacts with PRKCI (physical association). two hybrid, PMID 10764742; pull down, embryonic kidney cell line, PMID 10764742
- PDPK1 physically interacts with PAK1 (physical interaction). anti bait coimmunoprecipitation, cervical cancer cell line, PMID 10995762
- PRKCZ interacts with PDPK1 (physical association). two hybrid, PMID 10764742; pull down, embryonic kidney cell line, PMID 10764742; affinity chromatography technology, PMID 9748166; affinity chromatography technology, PMID 11781095
- Phosphorylation of PDPK1 by PDPK1 (phosphorylation reaction; PDPK1 as enzyme, PDPK1 as enzyme target). in-gel kinase assay, PMID 11006271
- Phosphorylation of PDPK1 by SRPK1 (phosphorylation reaction; SRPK1 as enzyme, PDPK1 as enzyme target). protein kinase assay, PMID 23602568
- Phosphorylation of PAK1 by PDPK1 (phosphorylation; PDPK1 as enzyme, PAK1 as enzyme target). protein kinase assay, PMID 10995762